Organism: Jannaschia sp. (strain CCS1)

Sub-pathway: pyridoxal 5'-phosphate from pyridoxamine 5'-phosphate
Step 1 of 1: Pyridoxine/pyridoxamine 5'-phosphate oxidase, gene pdxH (Jann_2475), UniProt Q28PH0, EC 1.4.3.5
  pyridoxamine 5'-phosphate + O2 + H2O = pyridoxal 5'-phosphate + H2O2 + NH4(+) [RHEA:15817]
  pyridoxine 5'-phosphate + O2 = pyridoxal 5'-phosphate + H2O2 [RHEA:15149]
  Cofactors: FMN
  Evidence for the pathway: by sequence model

Sub-pathway: pyridoxal 5'-phosphate from pyridoxine 5'-phosphate
Step 1 of 1: Pyridoxine/pyridoxamine 5'-phosphate oxidase, gene pdxH (Jann_2475), UniProt Q28PH0, EC 1.4.3.5
  pyridoxamine 5'-phosphate + O2 + H2O = pyridoxal 5'-phosphate + H2O2 + NH4(+) [RHEA:15817]
  pyridoxine 5'-phosphate + O2 = pyridoxal 5'-phosphate + H2O2 [RHEA:15149]
  Cofactors: FMN
  Function: Catalyzes the oxidation of either pyridoxine 5'-phosphate (PNP) or pyridoxamine 5'-phosphate (PMP) into pyridoxal 5'-phosphate (PLP).
  Evidence for the pathway: by sequence model

Pathway: pyridoxal 5'-phosphate salvage (cofactor metabolism) in Jannaschia sp. (strain CCS1).
